RNF8-ATX3-p97 complex
Homo sapiens, CORUM

The RNF8-ATX3-p97 complex regulates proteasome-dependent homeostasis of RNF8 under physiological conditions. Under genotoxic stress, when RNF8 is rapidly recruited to sites of DNA lesions, the p97–ATX3 machinery stimulates the extraction of RNF8 from chromatin to balance DNA repair pathway choice and promote cell survival after ionising radiation.

Synonyms: ATXN3-NPLOC4-RNF8-UFD1-VCP complex
Functions: nucleus; DNA repair; response to ionizing radiation
Cell line: HEK293 cells
Purification: anti tag coimmunoprecipitation
Reference: PMID 31613024

Subunits (5):
- RNF8 (ring finger protein 8): E3 ubiquitin-protein ligase RNF8
- ATXN3 (ataxin 3): Ataxin-3
- VCP (valosin containing protein): Transitional endoplasmic reticulum ATPase
- UFD1 (ubiquitin recognition factor in ER associated degradation 1): Ubiquitin recognition factor in ER-associated degradation protein 1
- NPLOC4 (NPL4 homolog, ubiquitin recognition factor): Nuclear protein localization protein 4 homolog
